Protoporphyrin-IX biosynthesis in Methanococcus maripaludis (strain C7 / ATCC BAA-1331)

Class: Porphyrin-containing compound metabolism

Sub-pathway: 5-aminolevulinate from L-glutamyl-tRNA(Glu)
Step 1 of 2: Glutamyl-tRNA reductase, gene hemA (MmarC7_1087), UniProt A6VI77, EC 1.2.1.70
  (S)-4-amino-5-oxopentanoate + tRNA(Glu) + NADP(+) = L-glutamyl-tRNA(Glu) + NADPH + H(+) [RHEA:12344]
  Evidence for the pathway: by sequence model
Step 2 of 2: Glutamate-1-semialdehyde 2,1-aminomutase, gene hemL (MmarC7_1224), UniProt A6VIL1, EC 5.4.3.8
  (S)-4-amino-5-oxopentanoate = 5-aminolevulinate [RHEA:14265]
  Cofactors: pyridoxal 5'-phosphate
  Location: Cytoplasm
  Evidence for the pathway: by sequence model
